2,4-dinitrobenzene
Rattus norvegicus, Comparative Toxicogenomics Database, MeSH C509872

Effects on cell and tissue processes:
- [benzo(g)chrysene results in increased glutathione derivative biosynthetic process] which results in increased glutathionylation of 2,4-dinitrobenzene, in Liver (PMID 28104439)
